Text mining of the figure suggests these Homo sapiens genes: MB, GC, PC, CD58

Caption: Stepwise model for MCD/C5s and PENLs pathogenesis. (1) During normal immune responses, SHM or DNA replication errors stochastically introduce off-target founder mutations in GCBs, favoring the development of an immature long-lived MB population with increased tendency to acquire a GCB-like profile on recall, at the expense of terminal PC differentiation. (2) Cyclic reactivation of these MBs over extended periods of time favors their clonal expansion and increases the chances of acquiring additional off-target mutations. Repeated activation may be driven by a self-reactive BCR or chronic exposure to foreign agents and could occur in the context of canonical GCs or in a GC-independent manner. (3) Founder or secondary-acquired mutations, targeting BCR and TLR pathway mediators, lower the immune activation threshold of these MB-like CPCs, driving them into a semipersistent activated state. At this stage, cells are predicted to become less dependent on canonical costimulatory signaling. (4) Persistent activation in the context of MBs intrinsic phenotypic plasticity traps CPCs in a nearly cell-autonomous oscillatory state, navigating between MB-like, pre-GC–like, and PB-like phases, whereas somatic mutations block full lineage commitment. (5) These CPCs intermittently undergo bursts of proliferation and AID activation, allowing the acquisition of ulterior genomic lesions that, paired with transcriptional/epigenetic remodeling, enable complete immune evasion and overt tumor development.
Paper: The dangers of déjà vu: memory B cells as the cells of origin of ABC-DLBCLs. Leandro Venturutti, et al. Blood. 2020 Nov 12;136(20):2263-2274. PMC7702481, F5
Pathway figure: Dangers of déjà vu: memory B cells as the cells of origin of ABC-DLBCLs
